Participants:
- 1,2,3-tri-(9Z-octadecenoyl)-glycerol [triolein]: CHEBI:53753; formula C57H104O6, charge 0; SMILES CCCCCCCC/C=C\CCCCCCCC(=O)OCC(COC(=O)CCCCCCC/C=C\CCCCCCCC)OC(=O)CCCCCCC/C=C\CCCCCCCC
- 9-hydroxy-octadecanoate [9-hydroxyoctadecanoate]: CHEBI:136286; formula C18H35O3, charge -1; SMILES CCCCCCCCCC(O)CCCCCCCC(=O)[O-]
- 9-(9Z-octadecenoyloxy)-octadecanoate [9-[(9Z)-octadecenoyloxy]octadecanoate]: CHEBI:136282; formula C36H67O4, charge -1; SMILES CCCCCCCC/C=C\CCCCCCCC(=O)OC(CCCCCCCCC)CCCCCCCC(=O)[O-]
- 2,3-di-(9Z)-octadecenoyl-sn-glycerol [2,3-dioleoyl-sn-glycerol]: CHEBI:75824; formula C39H72O5, charge 0; SMILES CCCCCCCC/C=C\CCCCCCCC(=O)OC[C@@H](CO)OC(=O)CCCCCCC/C=C\CCCCCCCC
Reaction SMILES (left to right): CCCCCCCC/C=C\CCCCCCCC(=O)OCC(COC(=O)CCCCCCC/C=C\CCCCCCCC)OC(=O)CCCCCCC/C=C\CCCCCCCC.CCCCCCCCCC(O)CCCCCCCC(=O)[O-]>>CCCCCCCC/C=C\CCCCCCCC(=O)OC(CCCCCCCCC)CCCCCCCC(=O)[O-].CCCCCCCC/C=C\CCCCCCCC(=O)OC[C@@H](CO)OC(=O)CCCCCCC/C=C\CCCCCCCC
Status: approved, chemically balanced.

Enzymes curated in Swiss-Prot (4 proteins, 4 organisms):
- Homo sapiens (Human): PNPLA2, Patatin-like phospholipase domain-containing protein 2 (Q96AD5; experimental; PMID:35676490)
- Mus musculus (Mouse): Pnpla2, Patatin-like phospholipase domain-containing protein 2 (Q8BJ56; experimental; PMID:35676490)
- Bos taurus (Bovine): PNPLA2, Patatin-like phospholipase domain-containing protein 2 (Q2KI18; by similarity)
- Rattus norvegicus (Rat): Pnpla2, Patatin-like phospholipase domain-containing protein 2 (P0C548; by similarity)

Literature: PMID:35676490

These participants make up RHEA:75011: 1,2,3-tri-(9Z-octadecenoyl)-glycerol + 9-hydroxy-octadecanoate = 9-(9Z-octadecenoyloxy)-octadecanoate + 2,3-di-(9Z)-octadecenoyl-sn-glycerol
Specific form of: 9-hydroxy-octadecanoate + a triacylglycerol = 9-(acyloxy)-octadecanoate + a 2,3-diacyl-sn-glycerol (RHEA:77983)
